L-lysine biosynthesis via DAP pathway in Pseudomonas fluorescens (strain Pf0-1)

Class: Amino-acid biosynthesis

Sub-pathway: (S)-tetrahydrodipicolinate from L-aspartate
Step 4 of 4: 4-hydroxy-tetrahydrodipicolinate reductase, gene dapB (Pfl01_0765), UniProt Q3KI98, EC 1.17.1.8
  (S)-2,3,4,5-tetrahydrodipicolinate + NAD(+) + H2O = (2S,4S)-4-hydroxy-2,3,4,5-tetrahydrodipicolinate + NADH + H(+) [RHEA:35323]
  (S)-2,3,4,5-tetrahydrodipicolinate + NADP(+) + H2O = (2S,4S)-4-hydroxy-2,3,4,5-tetrahydrodipicolinate + NADPH + H(+) [RHEA:35331]
  Location: Cytoplasm
  Evidence for the pathway: by sequence model

Sub-pathway: LL-2,6-diaminopimelate from (S)-tetrahydrodipicolinate (succinylase route)
Step 3 of 3: Succinyl-diaminopimelate desuccinylase, gene dapE (Pfl01_1088), UniProt Q3KHC5, EC 3.5.1.18
  N-succinyl-(2S,6S)-2,6-diaminopimelate + H2O = (2S,6S)-2,6-diaminopimelate + succinate [RHEA:22608]
  Cofactors: Zn(2+), Co(2+)
  Function: Catalyzes the hydrolysis of N-succinyl-L,L-diaminopimelic acid (SDAP), forming succinate and LL-2,6-diaminopimelate (DAP), an intermediate involved in the bacterial biosynthesis of lysine and meso-diaminopimelic acid, an essential component of bacterial cell walls.
  Evidence for the pathway: by sequence model

Sub-pathway: DL-2,6-diaminopimelate from LL-2,6-diaminopimelate
Step 1 of 1: Diaminopimelate epimerase, gene dapF (Pfl01_5499), UniProt Q3K4R8, EC 5.1.1.7
  (2S,6S)-2,6-diaminopimelate = meso-2,6-diaminopimelate [RHEA:15393]
  Location: Cytoplasm
  Function: Catalyzes the stereoinversion of LL-2,6-diaminopimelate (L,L-DAP) to meso-diaminopimelate (meso-DAP), a precursor of L-lysine and an essential component of the bacterial peptidoglycan.
  Evidence for the pathway: by sequence model
